RAB21 (RAB21, member RAS oncogene family)
Signalling relations curated in SPIKE. Organism: Homo sapiens.

- Member of: Rab GTPases (family)
- Interacts with: IKBKE (IP) [PMID 17353931]; ITGB1 (IP) [PMID 16754960]; HLA-B (IP) [PMID 17353931]; APPL1 [PMID 17581628]